HDAC7: innate immunity interactions
Curated in InnateDB. Organism: Homo sapiens.

Dnajb6 physically associates with HDAC7 (physical association). anti tag coimmunoprecipitation, fibroblast, kidney, PMID 16260608